Pathway figure: The metabolic pathway of the polyunsaturated fatty acids linoleic acid (the n-6 pathway) and alpha-linoenic acid (the n-3 pathway) to arachidonic acid (AA), eicosapentaenoic acid (EPA), and docosahexaenoic acid (DHA)
Paper: Low unesterified:esterified eicosapentaenoic acid (EPA) plasma concentration ratio is associated with bipolar disorder episodes, and omega-3 plasma concentrations are altered by treatment. Erika FH Saunders, et al. Bipolar Disord. ;17(7):729-742. PMC4623957, F2
